Organism: Homo sapiens

Regulation collected from pathway and interaction resources:
1. MYC (Myc proto-oncogene protein) activates [this gene product] [SPIKE; PMID 17093053]
2. AR (Androgen receptor) regulates transcription of [this gene product] [HTRIdb; PMID 20610535]
3. E2F4 (Transcription factor E2F4) regulates transcription of [this gene product] [HTRIdb; PMID 17531812]
4. STAT6 (Signal transducer and activator of transcription 6) regulates transcription of [this gene product] [PAZAR; PMID 21828071]
5. Binding partners, no direction known: HAP1 [HPRD, Lit-BM-17, SPIKE; PMID 16169070, 21900206]; POLB [HPRD, Lit-BM-17; PMID 15520167]; PTN [HPRD, Lit-BM-17, SPIKE; PMID 16169070, 21900206]; TAF1A [HINT, Lit-BM-17; PMID 17318177, 19615732, 33961781, 26186194]; TAF1B [HINT, Lit-BM-17; PMID 17318177, 19615732, 33961781, 26186194]; TAF1C [HINT, Lit-BM-17; PMID 17318177, 19615732, 33961781, 26186194]; UBTF [HPRD, Lit-BM-17; PMID 17318177]

Intercellular roles and location: intracellular

Target: TAF1D
Identifier: Q9H5J8
Protein name: TATA box-binding protein-associated factor RNA polymerase I subunit D